pgpB, phosphatidylglycerophosphatase B (Escherichia coli K-12)

Lipid-related gene in the LIPID MAPS Proteome Database (LMP007594). Gene ID 945863. UniProt P0A924.

Synonyms: ECK1273; JW1270
Summary: The pgpB gene is nonessential, but is synthetically lethal with a bacA ybjG double mutant, due to its UppP activity. ybjG, pgpB, and lpxT are paralogs. [More information is available at EcoGene: EG10705]. PgpB is one of three phosphatidylglycerophosphatase (PGP-ase) activities in Escherichia coli. [More information is available at EcoCyc: EG10705].
Biophysicochemical Properties: Kinetic parameters: KM=530 uM for undecaprenyl pyrophosphate {ECO:0000269 PubMed:18411271, ECO:0000269 PubMed:8940025}; KM=96 uM for farnesyl pyrophosphate {ECO:0000269 PubMed:18411271, ECO:0000269 PubMed:8940025}; KM=80 uM for diacylglycerol pyrophosphate {ECO:0000269 PubMed:18411271, ECO:0000269 PubMed:8940025}; KM=1700 uM for phosphatidate {ECO:0000269 PubMed:18411271, ECO:0000269 PubMed:8940025}; Vmax=2167 nmol/min/mg enzyme with diacylglycerol pyrophosphate as substrate {ECO:0000269 PubMed:18411271, ECO:0000269 PubMed:8940025}; Vmax=313 nmol/min/mg enzyme with phosphatidate as substrate {ECO:0000269 PubMed:18411271, ECO:0000269 PubMed:8940025}; pH dependence: Optimum pH is 6.5 for DGPP phosphatase activity and 6.5-7.5 for undecaprenyl pyrophosphate phosphatase activity. {ECO:0000269 PubMed:18411271, ECO:0000269 PubMed:8940025};
Catalytic Activity: 1,2-diacyl-sn-glycerol 3-diphosphate + H(2)O = 1,2-diacyl-sn-glycerol 3-phosphate + phosphate.
Catalytic Activity: A 1,2-diacylglycerol 3-phosphate + H(2)O = a 1,2-diacyl-sn-glycerol + phosphate.
Catalytic Activity: Ditrans,octacis-undecaprenyl diphosphate + H(2)O = ditrans,octacis-undecaprenyl phosphate + phosphate.
Catalytic Activity: Phosphatidylglycerophosphate + H(2)O = phosphatidylglycerol + phosphate.
Enzyme Regulation: Inhibited by Mn(2+) ions.
Function: Catalyzes the dephosphorylation of diacylglycerol diphosphate (DGPP) to phosphatidate (PA) and the subsequent dephosphorylation of PA to diacylglycerol (DAG). Also has undecaprenyl pyrophosphate phosphatase activity, required for the biosynthesis of the lipid carrier undecaprenyl phosphate. Can also use lysophosphatidic acid (LPA) and phosphatidylglycerophosphate as substrates. The pattern of activities varies according to subcellular location, PGP phosphatase activity is higher in the cytoplasmic membrane, whereas PA and LPA phosphatase activities are higher in the outer membrane. Activity is independent of a divalent cation ion and insensitive to inhibition by N- ethylmaleimide. {ECO:0000269 PubMed:15778224, ECO:0000269 PubMed:18411271, ECO:0000269 PubMed:21148555, ECO:0000269 PubMed:8940025}.
Pathway: Phospholipid metabolism; phosphatidylglycerol biosynthesis; phosphatidylglycerol from CDP-diacylglycerol: step 2/2.
Ptm: The N-terminus is blocked.
Similarity: Belongs to the PA-phosphatase related phosphoesterase family. {ECO:0000305}.
Subcellular Location: Cell inner membrane {ECO:0000269 PubMed:15919996}; Multi-pass membrane protein {ECO:0000269 PubMed:15919996}. Cell outer membrane {ECO:0000269 PubMed:15919996}; Multi-pass membrane protein {ECO:0000269 PubMed:15919996}.
KEGG pathways: Glycerophospholipid metabolism; Metabolic pathways
BioCyc pathways: cardiolipin biosynthesis I; cardiolipin biosynthesis III; phosphatidylglycerol biosynthesis II (non-plastidic); phosphatidylglycerol biosynthesis I (plastidic); phospholipid biosynthesis I
GO function: diacylglycerol diphosphate phosphatase activity (IEA); phosphatidate phosphatase activity (IEA); phosphatidylglycerophosphatase activity (IMP); undecaprenyl-diphosphatase activity (IDA)
GO process: dephosphorylation (IMP); glycerophospholipid biosynthetic process (IMP); peptidoglycan biosynthetic process (IMP); phosphatidylglycerol biosynthetic process (IEA); phospholipid catabolic process (IEA)
GO component: cell outer membrane (IMP); integral component of plasma membrane (IDA); plasma membrane (IMP)
Domains: Phosphatidic acid phosphatase type 2/haloperoxidase